Organism: Arabidopsis thaliana

Ligands in cell-cell communication lists:
- PAP3 (Purple acid phosphatase 3): listed by PlantPhoneDB; from IntAct
- XTH14 (Xyloglucan endotransglucosylase/hydrolase protein 14): listed by PlantPhoneDB; from STRING

Receptor: AT5G16900